Pathway figure: Vanillin reduction in the biosynthetic pathway of capsiate, a non-pungent component of Capsicum fruits, is catalyzed by cinnamyl alcohol dehydrogenase
Paper: Vanillin reduction in the biosynthetic pathway of capsiate, a non-pungent component of Capsicum fruits, is catalyzed by cinnamyl alcohol dehydrogenase. Kaori Sano, et al. Sci Rep. 2022;12:12384. PMC9300701, F1

Caption: Partial capsaicin, capsiate, and lignin biosynthetic pathways. Capsicum-specific capsaicin and capsiate biosynthetic pathways are branched from the lignin biosynthetic pathway in plants. The intermediate products and the main enzymes catalyzing each reaction are shown. Examples of varieties producing capsaicin and capsiate are provided at the bottom.
